Metabolism pathway of sulfasalazine and its metabolites relevant to this work
Translational Modeling of Gut Microbiome‐Mediated Drug Metabolism: A Case Example of Sulfasalazine. Lisa Cheng, et al. CPT Pharmacometrics Syst Pharmacol. 2026 Apr;15(4). PMC13274740, F1

(A) Metabolism pathway of sulfasalazine and its metabolites relevant to this work. Breast cancer resist protein (BCRP), an efflux transporter with different genotypes impacting its function; N‐acetyltransferase 2 (NAT2), a polymorphic enzyme. (B) Physiologically‐based pharmacokinetic (PBPK) modeling workflow
